Reactions and enzymes of one metabolic pathway (part 1 of 2)
1. ATP + 5-amino-1-(5-phospho-D-ribosyl)imidazole-4-carboxylate + L-aspartate = ADP + phosphate + (S)-2-[5-amino-1-(5-phospho-D-ribosyl)imidazole-4-carboxamido]succinate
   enzyme: phosphoribosylaminoimidazolesuccinocarboxamide synthase (EC 6.3.2.6) [Homo sapiens PAICS; Mus musculus Paics; Saccharomyces cerevisiae S288C ADE1; Escherichia coli K-12 purC; Arabidopsis thaliana PUR7; Bacillus subtilis subsp. subtilis str. 168 purC]
   note: natural substrates
   ids: KEGG R04591; MetaCyc SAICARSYN-RXN; BRENDA BR122
2. GTP + IMP + L-aspartate = GDP + phosphate + N6-(1,2-dicarboxyethyl)-AMP
   enzyme: adenylosuccinate synthase (EC 6.3.4.4) [Homo sapiens ADSS1, ADSS2; Mus musculus Adss1, Adss2; Saccharomyces cerevisiae S288C ADE12; Escherichia coli K-12 purA; Arabidopsis thaliana PURA; Bacillus subtilis subsp. subtilis str. 168 purA]
   note: natural substrates
   ids: KEGG R01135; MetaCyc ADENYLOSUCCINATE-SYNTHASE-RXN; SABIO-RK 228; BRENDA BR141
3. ATP + 5-phospho-D-ribosylamine + glycine = ADP + phosphate + N1-(5-phospho-D-ribosyl)glycinamide
   enzyme: phosphoribosylamine-glycine ligase (EC 6.3.4.13) [Homo sapiens GART; Mus musculus Gart; Saccharomyces cerevisiae S288C ADE57; Escherichia coli K-12 purD; Arabidopsis thaliana PUR2; Bacillus subtilis subsp. subtilis str. 168 purD]
   note: natural substrates
   ids: KEGG R04144; MetaCyc GLYRIBONUCSYN-RXN; BRENDA BR134
4. 4-aminoimidazole + H2O = imidazol-4-one + NH3
   enzyme: aminoimidazolase (EC 3.5.4.8)
   note: natural substrates
   ids: KEGG R04731; MetaCyc R13-RXN; BRENDA BR22745
5. ADP-D-ribose + H2O = AMP + D-ribose 5-phosphate
   enzyme:  (EC 3.6.1); ADP-ribose diphosphatase (EC 3.6.1.13) [Homo sapiens NUDT14, NUDT5, NUDT9; Mus musculus Nudt14, Nudt5, Nudt9; Saccharomyces cerevisiae S288C YSA1; Escherichia coli K-12 nudF; Arabidopsis thaliana At4g24730, NUDT10, NUDT14, NUDT23, NUDT2, NUDT4, NUDT6, NUDT7; Bacillus subtilis subsp. subtilis str. 168 nudF]; ADP-sugar diphosphatase (EC 3.6.1.21) [Arabidopsis thaliana NUDT14]; Mn2+-dependent ADP-ribose/CDP-alcohol diphosphatase (EC 3.6.1.53) [Homo sapiens ADPRM; Mus musculus Adprm; Arabidopsis thaliana At4g24730]
   note: natural substrates
   ids: KEGG R01054; MetaCyc RXN0-1441; BRENDA BR22753
6. P1,P4-bis(5'-adenosyl) tetraphosphate + H2O = 2 ADP
   enzyme: bis(5'-nucleosyl)-tetraphosphatase (symmetrical) (EC 3.6.1.41) [Escherichia coli K-12 apaH; Bacillus subtilis subsp. subtilis str. 168 yqeK]
   note: natural substrates
   ids: KEGG R00125; MetaCyc 3.6.1.41-RXN; BRENDA BR26123
7. pyruvate + CoA + oxidized ferredoxin = acetyl-CoA + CO2 + reduced ferredoxin + 2 H+
   enzyme: pyruvate synthase (EC 1.2.7.1); 2-oxoacid oxidoreductase (ferredoxin) (EC 1.2.7.11); 3-methyl-2-oxobutanoate dehydrogenase (ferredoxin) (EC 1.2.7.7)
   note: natural substrates, generic, protein
   ids: KEGG R01196; MetaCyc PYRUFLAVREDUCT-RXN; BRENDA BR29433
8. 2 3-phospho-D-glycerate + 2 H+ = D-ribulose 1,5-bisphosphate + CO2 + H2O
   enzyme: ribulose-bisphosphate carboxylase (EC 4.1.1.39) [Arabidopsis thaliana rbcL]
   note: multi-step reaction (isomerization, carboxylation, hydration and cleavage); natural substrates, multi-step reaction
   ids: KEGG R00024; MetaCyc RIBULOSE-BISPHOSPHATE-CARBOXYLASE-RXN; SABIO-RK 9130; BRENDA BR297
9. 5-formimidoyltetrahydrofolate = 5,10-methenyltetrahydrofolate + NH3
   enzyme: formimidoyltetrahydrofolate cyclodeaminase (EC 4.3.1.4) [Homo sapiens FTCD; Mus musculus Ftcd]
   note: natural substrates
   ids: KEGG R02302; MetaCyc 4.3.1.4-RXN; SABIO-RK 2264; BRENDA BR3426
10. 5-formimidoyltetrahydrofolate + glycine = tetrahydrofolate + N-formimidoylglycine
   enzyme: glycine formimidoyltransferase (EC 2.1.2.4)
   note: natural substrates
   ids: KEGG R02729; MetaCyc GLYCINE-FORMIMINOTRANSFERASE-RXN; BRENDA BR43943
11. N6-(1,2-dicarboxyethyl)AMP = fumarate + AMP
   enzyme: adenylosuccinate lyase (EC 4.3.2.2) [Homo sapiens ADSL; Mus musculus Adsl; Saccharomyces cerevisiae S288C ADE13; Escherichia coli K-12 purB; Bacillus subtilis subsp. subtilis str. 168 purB]
   note: natural substrates
   ids: KEGG R01083; MetaCyc AMPSYN-RXN; SABIO-RK 306; BRENDA BR3432
12. 5,10-methylenetetrahydrofolate + NADP+ = 5,10-methenyltetrahydrofolate + NADPH + H+
   enzyme: methylenetetrahydrofolate dehydrogenase (NAD+) (EC 1.5.1.15) [Homo sapiens MTHFD2L, MTHFD2; Mus musculus Mthfd2l, Mthfd2; Saccharomyces cerevisiae S288C MTD1]; methylenetetrahydrofolate dehydrogenase (NADP+) (EC 1.5.1.5) [Homo sapiens MTHFD1, MTHFD2L; Mus musculus Mthfd1, Mthfd2l; Saccharomyces cerevisiae S288C ADE3, MIS1; Escherichia coli K-12 folD; Arabidopsis thaliana FOLD1, FOLD2, FOLD3, FOLD4; Bacillus subtilis subsp. subtilis str. 168 folD]
   note: natural substrates
   ids: KEGG R01220; MetaCyc METHYLENETHFDEHYDROG-NADP-RXN; SABIO-RK 73; BRENDA BR36902,BS454753
13. 5,10-methylenetetrahydrofolate + glycine + H2O = tetrahydrofolate + L-serine
   enzyme: glycine hydroxymethyltransferase (EC 2.1.2.1) [Homo sapiens SHMT1, SHMT2; Mus musculus Shmt1, Shmt2; Saccharomyces cerevisiae S288C SHM2, SHM1; Escherichia coli K-12 glyA; Arabidopsis thaliana SHM4, SHM5, SHM6, SHM7, SHM1, SHM2, SHM3; Bacillus subtilis subsp. subtilis str. 168 glyA]
   note: natural substrates
   ids: KEGG R00945; MetaCyc GLYOHMETRANS-RXN; SABIO-RK 95; BRENDA BR40573
14. 2-deoxy-D-ribose 5-phosphate = D-glyceraldehyde 3-phosphate + acetaldehyde
   enzyme: deoxyribose-phosphate aldolase (EC 4.1.2.4) [Homo sapiens DERA; Mus musculus Dera; Escherichia coli K-12 deoC; Bacillus subtilis subsp. subtilis str. 168 deoC]
   note: natural substrates
   ids: KEGG R01066; MetaCyc DEOXYRIBOSE-P-ALD-RXN; SABIO-RK 64; BRENDA BR371
15. 5-phospho-beta-D-ribosylamine + diphosphate + L-glutamate = L-glutamine + 5-phospho-alpha-D-ribose 1-diphosphate + H2O
   enzyme: amidophosphoribosyltransferase (EC 2.4.2.14) [Homo sapiens PPAT; Mus musculus Ppat; Saccharomyces cerevisiae S288C ADE4; Escherichia coli K-12 purF; Arabidopsis thaliana ASE1, ASE2, ASE3; Bacillus subtilis subsp. subtilis str. 168 purF]
   note: natural substrates
   ids: KEGG R01072; MetaCyc PRPPAMIDOTRANS-RXN; SABIO-RK 114; BRENDA BR44270
16. ATP + 2'-deoxyadenosine = ADP + dAMP
   enzyme: adenosine kinase (EC 2.7.1.20) [Homo sapiens ADK; Mus musculus Adk; Saccharomyces cerevisiae S288C ADO1; Arabidopsis thaliana ADK1, ADK2]; thymidine kinase (EC 2.7.1.21) [Homo sapiens TK1, TK2; Mus musculus Tk1, Tk2; Escherichia coli K-12 tdk; Arabidopsis thaliana TK1A, TK1B; Bacillus subtilis subsp. subtilis str. 168 tdk]; deoxycytidine kinase (EC 2.7.1.74) [Homo sapiens DCK, TK2; Mus musculus Dck, Tk2; Bacillus subtilis subsp. subtilis str. 168 dck]; 2'-deoxyadenosine kinase (EC 2.7.1.76) [Homo sapiens DCK, DGUOK; Mus musculus Dck, Dguok; Bacillus subtilis subsp. subtilis str. 168 dck]; broad specificity nucleoside kinase (EC 2.7.1.B20); deoxyguanosine kinase (EC 2.7.1.113) [Homo sapiens DCK, DGUOK; Mus musculus Dck, Dguok; Bacillus subtilis subsp. subtilis str. 168 dgk]; deoxynucleoside kinase (EC 2.7.1.145)
   note: natural substrates
   ids: KEGG R02089; MetaCyc DEOXYADENOSINE-KINASE-RXN; SABIO-RK 279; BRENDA BR47802
17. 2'-deoxyadenosine + H2O = 2'-deoxyinosine + NH3
   enzyme: adenosine-phosphate deaminase (EC 3.5.4.17); ATP deaminase (EC 3.5.4.18); adenosine deaminase (EC 3.5.4.4) [Homo sapiens ADA2, ADA, LACC1; Mus musculus Ada, Lacc1; Escherichia coli K-12 add, pgeF]
   note: natural substrates
   ids: KEGG R02556; MetaCyc ADDALT-RXN; SABIO-RK 281; BRENDA BS141041
18. ATP + acetate = ADP + acetyl phosphate
   enzyme: acetate kinase (EC 2.7.2.1) [Escherichia coli K-12 ackA, eutP, eutQ; Bacillus subtilis subsp. subtilis str. 168 ackA]; propionate kinase (EC 2.7.2.15) [Escherichia coli K-12 tdcD]; carbamate kinase (EC 2.7.2.2) [Escherichia coli K-12 allK]; phosphoribosylglycinamide formyltransferase 1 (EC 2.1.2.2) [Homo sapiens GART; Mus musculus Gart; Saccharomyces cerevisiae S288C ADE8; Escherichia coli K-12 purN; Arabidopsis thaliana PUR3; Bacillus subtilis subsp. subtilis str. 168 purN]
   note: natural substrates
   ids: KEGG R00315; MetaCyc ACETATEKIN-RXN; SABIO-RK 71; BRENDA BR47820
19. ATP + a 2'-deoxyribonucleoside 5'-phosphate = ADP + a 2'-deoxyribonucleoside 5'-diphosphate
   enzyme: (deoxy)nucleoside-phosphate kinase (EC 2.7.4.13)
   note: natural substrates, nucleotide
   ids: KEGG R04267; MetaCyc DEOXYNUCLEOSIDE-PHOSPHATE-KINASE-RXN; BRENDA BR47843,BS378496
20. ATP + 5-amino-1-(5-phospho-D-ribosyl)imidazole + HCO3- + H+ = ADP + phosphate + 5-carboxyamino-1-(5-phospho-D-ribosyl)imidazole
   enzyme: 5-(carboxyamino)imidazole ribonucleotide synthase (EC 6.3.4.18) [Escherichia coli K-12 purK; Bacillus subtilis subsp. subtilis str. 168 purK]
   note: natural substrates
   ids: KEGG R07404; MetaCyc RXN0-742; SABIO-RK 8893; BRENDA BR48708
21. caffeine + O2 + NADPH + H+ = theobromine + NADP+ + H2O + formaldehyde
   enzyme: 7-methylxanthine demethylase (EC 1.14.13.128); methylxanthine N1-demethylase (EC 1.14.13.178)
   note: natural substrates
   ids: KEGG R07956; MetaCyc RXN-11513; BRENDA BR50577
22. paraxanthine + O2 + NADPH + H+ = 7-methylxanthine + NADP+ + H2O + formaldehyde
   enzyme: 7-methylxanthine demethylase (EC 1.14.13.128); methylxanthine N1-demethylase (EC 1.14.13.178)
   note: natural substrates
   ids: KEGG R07958; MetaCyc RXN-11517; BRENDA BR50579
23. ATP + formate + 5-amino-1-(5-phospho-D-ribosyl)imidazole-4-carboxamide = ADP + phosphate + 5-formamido-1-(5-phospho-D-ribosyl)imidazole-4-carboxamide
   enzyme: formate-phosphoribosylaminoimidazolecarboxamide ligase (EC 6.3.4.23)
   note: purP; natural substrates
   ids: KEGG R06975; MetaCyc RXN-10066; BRENDA BR50732
24. ATP + formate + N1-(5-phospho-beta-D-ribosyl)glycinamide = ADP + phosphate + N2-formyl-N1-(5-phospho-beta-D-ribosyl)glycinamide
   enzyme: phosphoribosylglycinamide formyltransferase 2 (EC 6.3.1.21) [Escherichia coli K-12 purT; Bacillus subtilis subsp. subtilis str. 168 purT]; no enzyme assigned
   note: natural substrates
   ids: KEGG R06974; MetaCyc GARTRANSFORMYL2-RXN; SABIO-RK 7480; BRENDA BR53149
25. ATP + formate = dATP + CO2 + H2O
   enzyme: ribonucleoside-triphosphate reductase (formate) (EC 1.1.98.6) [Escherichia coli K-12 nrdD]
   note: natural substrates
   ids: MetaCyc RXN0-745; BRENDA BS439175
26. Deoxyribose 1-phosphate = Deoxyribose 5-phosphate
   enzyme: phosphoglucomutase (alpha-D-glucose-1,6-bisphosphate-dependent) (EC 5.4.2.2) [Homo sapiens PGM1, PGM2; Mus musculus Pgm1, Pgm2; Saccharomyces cerevisiae S288C PGM1, PGM2; Escherichia coli K-12 pgm; Arabidopsis thaliana At1g23190, At1g70730, PGMP; Bacillus subtilis subsp. subtilis str. 168 pgcA]; phosphopentomutase (EC 5.4.2.7) [Homo sapiens PGM2; Mus musculus Pgm2; Saccharomyces cerevisiae S288C PRM15; Escherichia coli K-12 deoB; Bacillus subtilis subsp. subtilis str. 168 drm]; phosphomannomutase (EC 5.4.2.8) [Homo sapiens PMM1, PMM2; Mus musculus Pmm1, Pmm2; Saccharomyces cerevisiae S288C SEC53; Escherichia coli K-12 manB; Arabidopsis thaliana PMM]
   note: intermediate (see [CPD:C04175]); natural substrates
   ids: KEGG R02749; MetaCyc D-PPENTOMUT-RXN; SABIO-RK 87; BRENDA BS1184
27. adenine + deoxyribose 1-phosphate = deoxyadenosine + phosphate
   enzyme: purine-nucleoside phosphorylase (EC 2.4.2.1) [Homo sapiens LACC1, PNP; Mus musculus Lacc1, Pnp; Saccharomyces cerevisiae S288C PNP1; Escherichia coli K-12 deoD, pgeF, ppnP, xapA; Bacillus subtilis subsp. subtilis str. 168 deoD, pgeF, punA]; S-methyl-5'-thioadenosine phosphorylase (EC 2.4.2.28) [Homo sapiens LACC1, MTAP; Mus musculus Lacc1, Mtap; Saccharomyces cerevisiae S288C MEU1; Escherichia coli K-12 pgeF]
   note: natural substrates
   ids: KEGG R02557; MetaCyc DEOXYADENPHOSPHOR-RXN; SABIO-RK 342; BRENDA BS323171,BS395330
28. ATP + reduced thioredoxin = dATP + oxidized thioredoxin + H2O
   enzyme: ribonucleoside-triphosphate reductase (thioredoxin) (EC 1.17.4.2)
   note: natural substrates
   ids: KEGG R02014; MetaCyc RXN-21262; SABIO-RK 2051; BRENDA BS287787
29. GTP + reduced thioredoxin = dGTP + oxidized thioredoxin + H2O
   enzyme: ribonucleoside-triphosphate reductase (thioredoxin) (EC 1.17.4.2)
   note: natural substrates
   ids: KEGG R02020; MetaCyc RXN-21263; SABIO-RK 2052; BRENDA BS287788
30. ADP + reduced thioredoxin = dADP + oxidized thioredoxin + H2O
   enzyme: ribonucleoside-diphosphate reductase (EC 1.17.4.1) [Homo sapiens RRM1, RRM2B, RRM2; Mus musculus Rrm1, Rrm2b, Rrm2; Saccharomyces cerevisiae S288C RNR1, RNR2, RNR3, RNR4; Escherichia coli K-12 nrdA, nrdB, nrdE, nrdF; Arabidopsis thaliana RNR2B, RNR1, RNR2A, TSO2; Bacillus subtilis subsp. subtilis str. 168 nrdEB, nrdE, nrdF, yosP]; ribonucleoside-triphosphate reductase (thioredoxin) (EC 1.17.4.2)
   note: natural substrates, generic
   ids: KEGG R02017; MetaCyc ADPREDUCT-RXN; BRENDA BS287791
31. GDP + reduced thioredoxin = dGDP + oxidized thioredoxin + H2O
   enzyme: ribonucleoside-diphosphate reductase (EC 1.17.4.1) [Homo sapiens RRM1, RRM2B, RRM2; Mus musculus Rrm1, Rrm2b, Rrm2; Saccharomyces cerevisiae S288C RNR1, RNR2, RNR3, RNR4; Escherichia coli K-12 nrdA, nrdB, nrdE, nrdF; Arabidopsis thaliana RNR2B, RNR1, RNR2A, TSO2; Bacillus subtilis subsp. subtilis str. 168 nrdEB, nrdE, nrdF, yosP]; ribonucleoside-triphosphate reductase (thioredoxin) (EC 1.17.4.2)
   note: natural substrates, generic
   ids: KEGG R02019; MetaCyc GDPREDUCT-RXN; BRENDA BS287796
32. purine + NAD+ + H2O = 8-hydroxypurine + NADH + H+
   enzyme: xanthine dehydrogenase (EC 1.17.1.4) [Homo sapiens XDH; Mus musculus Xdh; Escherichia coli K-12 xdhA, xdhB; Arabidopsis thaliana XDH1, XDH2; Bacillus subtilis subsp. subtilis str. 168 pucA, pucC, pucD, pucE]
   note: natural substrates
   ids: MetaCyc RXN-8753; BRENDA BS359321
33. adenosine monophosphate + H2O = adenosine + phosphate
   enzyme: exopolyphosphatase (EC 3.6.1.11) [Saccharomyces cerevisiae S288C PPN1, PPX1; Escherichia coli K-12 ppx, surE]; NAD+ diphosphatase (EC 3.6.1.22) [Homo sapiens FLAD1, NUDT12, NUDT13, NUDT6; Mus musculus Flad1, Nudt12, Nudt13, Nudt6; Saccharomyces cerevisiae S288C NPY1; Escherichia coli K-12 nudC; Arabidopsis thaliana NUDT10, NUDT19, NUDT1, NUDT2, NUDT4, NUDT6, NUDT7]; UDP-sugar diphosphatase (EC 3.6.1.45) [Escherichia coli K-12 ushA]; apyrase (EC 3.6.1.5) [Homo sapiens ENTPD1, ENTPD2, ENTPD3, ENTPD8; Mus musculus Entpd1, Entpd2, Entpd3, Entpd8; Saccharomyces cerevisiae S288C YND1; Arabidopsis thaliana APY1, APY2, APY3, APY4, APY5, APY6, APY7]; nucleotide diphosphatase (EC 3.6.1.9) [Homo sapiens ASMTL, ENPP1, ENPP3, NUDT15; Mus musculus Enpp1, Enpp3, Nudt15; Saccharomyces cerevisiae S288C NPP1, NPP2, YOR111W; Escherichia coli K-12 yhdE, nudI; Bacillus subtilis subsp. subtilis str. 168 maf]; chaperonin ATPase (EC 5.6.1.7) [Homo sapiens HSPD1; Mus musculus Hspd1; Escherichia coli K-12 groEL; Bacillus subtilis subsp. subtilis str. 168 groEL]; alkaline phosphatase (EC 3.1.3.1) [Homo sapiens ALPP, ALPI, ALPG, ALPL; Mus musculus Iap, Alpg, Alpl; Saccharomyces cerevisiae S288C PHO8; Escherichia coli K-12 phoA; Bacillus subtilis subsp. subtilis str. 168 phoB, phoA, phoD]; glucose-1-phosphatase (EC 3.1.3.10) [Escherichia coli K-12 agp, yihX]; FMN hydrolase (EC 3.1.3.102) [Arabidopsis thaliana FHY1, FHY]; acid phosphatase (EC 3.1.3.2) [Homo sapiens ACP7, ACP5, ACP1, ACP2, ACP3; Mus musculus Acp7, Acp5, Acp1, Acp2, Acp3; Saccharomyces cerevisiae S288C PHO3, PHO5, PHO11, PHO12, DIA3, LTP1; Escherichia coli K-12 aphA; Arabidopsis thaliana PAP10, PAP11, PAP12, PAP13, PAP15, PAP17, PAP18, PAP19, PAP20, PAP21, PAP22, PAP23]; 4-phytase (EC 3.1.3.26); 5'-nucleotidase (EC 3.1.3.5) [Homo sapiens NT5C1A, NT5C1B, NT5C3A, NT5C3B, NT5C2, NT5E, ACP3; Mus musculus Nt5c1a, Nt5c1b, Nt5c3a, Nt5c3b, Nt5c2, Nt5e, Acp3; Saccharomyces cerevisiae S288C SMN1; Escherichia coli K-12 nagD, surE, ushA, yjjG, yrfG; Bacillus subtilis subsp. subtilis str. 168 yfkN, suhB, yutF]; 3'-nucleotidase (EC 3.1.3.6) [Escherichia coli K-12 cpdB, surE; Bacillus subtilis subsp. subtilis str. 168 yfkN]; 3-phytase (EC 3.1.3.8) [Bacillus subtilis subsp. subtilis str. 168 phy]; 5'-deoxynucleotidase (EC 3.1.3.89) [Homo sapiens NT5C1A, NT5E, HDDC2; Mus musculus Nt5c1a, Nt5e, Hddc2; Saccharomyces cerevisiae S288C YBR242W, YGK1; Escherichia coli K-12 yfbR]
   note: natural substrates
   ids: KEGG R00183; MetaCyc AMP-DEPHOSPHORYLATION-RXN; SABIO-RK 295; BRENDA BS399878
34. guanosine monophosphate + H2O = guanosine + phosphate
   enzyme:  (EC 3.1.3); alkaline phosphatase (EC 3.1.3.1) [Homo sapiens ALPP, ALPI, ALPG, ALPL; Mus musculus Iap, Alpg, Alpl; Saccharomyces cerevisiae S288C PHO8; Escherichia coli K-12 phoA; Bacillus subtilis subsp. subtilis str. 168 phoB, phoA, phoD]; acid phosphatase (EC 3.1.3.2) [Homo sapiens ACP7, ACP5, ACP1, ACP2, ACP3; Mus musculus Acp7, Acp5, Acp1, Acp2, Acp3; Saccharomyces cerevisiae S288C PHO3, PHO5, PHO11, PHO12, DIA3, LTP1; Escherichia coli K-12 aphA; Arabidopsis thaliana PAP10, PAP11, PAP12, PAP13, PAP15, PAP17, PAP18, PAP19, PAP20, PAP21, PAP22, PAP23]; inositol-phosphate phosphatase (EC 3.1.3.25) [Homo sapiens IMPA1, IMPA2; Mus musculus Impa1, Impa2; Saccharomyces cerevisiae S288C INM1, INM2; Escherichia coli K-12 suhB; Arabidopsis thaliana HISN7, IMPL1, VTC4; Bacillus subtilis subsp. subtilis str. 168 suhB]; 5'-nucleotidase (EC 3.1.3.5) [Homo sapiens NT5C1A, NT5C1B, NT5C3A, NT5C3B, NT5C2, NT5E, ACP3; Mus musculus Nt5c1a, Nt5c1b, Nt5c3a, Nt5c3b, Nt5c2, Nt5e, Acp3; Saccharomyces cerevisiae S288C SMN1; Escherichia coli K-12 nagD, surE, ushA, yjjG, yrfG; Bacillus subtilis subsp. subtilis str. 168 yfkN, suhB, yutF]; 3'-nucleotidase (EC 3.1.3.6) [Escherichia coli K-12 cpdB, surE; Bacillus subtilis subsp. subtilis str. 168 yfkN]; 5'-deoxynucleotidase (EC 3.1.3.89) [Homo sapiens NT5C1A, NT5E, HDDC2; Mus musculus Nt5c1a, Nt5e, Hddc2; Saccharomyces cerevisiae S288C YBR242W, YGK1; Escherichia coli K-12 yfbR]; exopolyphosphatase (EC 3.6.1.11) [Saccharomyces cerevisiae S288C PPN1, PPX1; Escherichia coli K-12 ppx, surE]
   note: natural substrates
   ids: KEGG R01227; MetaCyc RXN-7609; SABIO-RK 186; BRENDA BS401104
35. 10-formyltetrahydrofolate + N1-(5-phospho-D-ribosyl)glycinamide = tetrahydrofolate + N2-formyl-N1-(5-phospho-D-ribosyl)glycinamide
   enzyme: phosphoribosylglycinamide formyltransferase 1 (EC 2.1.2.2) [Homo sapiens GART; Mus musculus Gart; Saccharomyces cerevisiae S288C ADE8; Escherichia coli K-12 purN; Arabidopsis thaliana PUR3; Bacillus subtilis subsp. subtilis str. 168 purN]
   note: natural substrates
   ids: KEGG R04325; MetaCyc GART-RXN; BRENDA BR43941
36. 10-formyltetrahydrofolate + 5-amino-1-(5-phospho-D-ribosyl)imidazole-4-carboxamide = tetrahydrofolate + 5-formamido-1-(5-phospho-D-ribosyl)imidazole-4-carboxamide
   enzyme: phosphoribosylaminoimidazolecarboxamide formyltransferase (EC 2.1.2.3) [Homo sapiens ATIC; Mus musculus Atic; Saccharomyces cerevisiae S288C ADE16, ADE17; Escherichia coli K-12 purH; Bacillus subtilis subsp. subtilis str. 168 purH]
   note: natural substrates
   ids: KEGG R04560; MetaCyc AICARTRANSFORM-RXN; SABIO-RK 122; BRENDA BR43942
37. acetyl phosphate + NH3 + thioredoxin disulfide + H2O = glycine + phosphate + thioredoxin
   enzyme: glycine reductase (EC 1.21.4.2)
   note: natural substrates, generic
   ids: KEGG R07226; MetaCyc RXN-7566; BRENDA BR47373
38. (S)-2-[5-amino-1-(5-phospho-D-ribosyl)imidazole-4-carboxamido]succinate = fumarate + 5-amino-1-(5-phospho-D-ribosyl)imidazole-4-carboxamide
   enzyme: adenylosuccinate lyase (EC 4.3.2.2) [Homo sapiens ADSL; Mus musculus Adsl; Saccharomyces cerevisiae S288C ADE13; Escherichia coli K-12 purB; Bacillus subtilis subsp. subtilis str. 168 purB]
   note: natural substrates
   ids: KEGG R04559; MetaCyc AICARSYN-RXN; SABIO-RK 121; BRENDA BR12741
39. acetyl-CoA + phosphate = CoA + acetyl phosphate
   enzyme: phosphate butyryltransferase (EC 2.3.1.19) [Bacillus subtilis subsp. subtilis str. 168 yqiS]; phosphate propanoyltransferase (EC 2.3.1.222); phosphate acetyltransferase (EC 2.3.1.8) [Escherichia coli K-12 eutD, pta; Bacillus subtilis subsp. subtilis str. 168 pta]
   note: natural substrates
   ids: KEGG R00230; MetaCyc PHOSACETYLTRANS-RXN; SABIO-RK 72; BRENDA BR44082
40. L-serine = pyruvate + NH3
   enzyme: tryptophanase (EC 4.1.99.1) [Escherichia coli K-12 tnaA]; tyrosine phenol-lyase (EC 4.1.99.2); cystathionine beta-synthase (EC 4.2.1.22) [Homo sapiens CBS; Mus musculus Cbs; Saccharomyces cerevisiae S288C CYS4]; threonine synthase (EC 4.2.3.1) [Saccharomyces cerevisiae S288C THR4; Escherichia coli K-12 thrC; Arabidopsis thaliana TS1, TS2; Bacillus subtilis subsp. subtilis str. 168 thrC]; Diaminopropionate ammonia-lyase (EC 4.3.1.15) [Escherichia coli K-12 ygeX]; L-serine ammonia-lyase (EC 4.3.1.17) [Homo sapiens SDS, SDSL, SRR; Mus musculus Sds, Sdsl, Srr; Saccharomyces cerevisiae S288C CHA1, SDL1, YIL168W; Escherichia coli K-12 sdaA, sdaB, tdcB, tdcG; Arabidopsis thaliana SR; Bacillus subtilis subsp. subtilis str. 168 sdaAA, sdaAB]; D-Serine ammonia-lyase (EC 4.3.1.18) [Homo sapiens SRR; Mus musculus Srr; Saccharomyces cerevisiae S288C DSD1; Escherichia coli K-12 dsdA; Arabidopsis thaliana SR; Bacillus subtilis subsp. subtilis str. 168 dsdA]; threonine ammonia-lyase (EC 4.3.1.19) [Homo sapiens SDS, SDSL; Mus musculus Sds, Sdsl; Saccharomyces cerevisiae S288C CHA1, ILV1; Escherichia coli K-12 ilvA, tdcB; Arabidopsis thaliana OMR1; Bacillus subtilis subsp. subtilis str. 168 ilvA]
   note: natural substrates
   ids: KEGG R00220,R00223; MetaCyc 4.3.1.17-RXN; SABIO-RK 745; BRENDA BR22832
41. ATP + XMP + L-glutamine + H2O = AMP + diphosphate + GMP + L-glutamate
   enzyme: GMP synthase (glutamine-hydrolysing) (EC 6.3.5.2) [Homo sapiens GMPS; Mus musculus Gmps; Saccharomyces cerevisiae S288C GUA1; Escherichia coli K-12 guaA; Bacillus subtilis subsp. subtilis str. 168 guaA]
   note: natural substrates
   ids: KEGG R01231; MetaCyc GMP-SYN-GLUT-RXN; SABIO-RK 215; BRENDA BR149
42. ATP + N2-formyl-N1-(5-phospho-D-ribosyl)glycinamide + L-glutamine + H2O = ADP + phosphate + 2-(formamido)-N1-(5-phospho-D-ribosyl)acetamidine + L-glutamate
   enzyme: phosphoribosylformylglycinamidine synthase (EC 6.3.5.3) [Homo sapiens PFAS; Mus musculus Pfas; Saccharomyces cerevisiae S288C ADE6; Escherichia coli K-12 purL; Arabidopsis thaliana At1g74260; Bacillus subtilis subsp. subtilis str. 168 purL, purQ, purS]
   note: natural substrates
   ids: KEGG R04463; MetaCyc FGAMSYN-RXN; BRENDA BR150
43. 5-phospho-alpha-D-ribose 1-diphosphate + guanine = GMP + diphosphate
   enzyme: xanthine phosphoribosyltransferase (EC 2.4.2.22) [Escherichia coli K-12 gpt; Bacillus subtilis subsp. subtilis str. 168 xpt]; hypoxanthine phosphoribosyltransferase (EC 2.4.2.8) [Homo sapiens HPRT1; Mus musculus Hprt1; Saccharomyces cerevisiae S288C HPT1; Escherichia coli K-12 hpt; Bacillus subtilis subsp. subtilis str. 168 hprT]
   note: natural substrates
   ids: KEGG R01229; MetaCyc GUANPRIBOSYLTRAN-RXN; SABIO-RK 195; BRENDA BS354829
44. ATP + dAMP = ADP + dADP
   enzyme: nucleoside-triphosphate-adenylate kinase (EC 2.7.4.10) [Homo sapiens AK3; Mus musculus Ak3; Saccharomyces cerevisiae S288C ADK2]; (deoxy)adenylate kinase (EC 2.7.4.11); (deoxy)nucleoside-phosphate kinase (EC 2.7.4.13); adenylate kinase (EC 2.7.4.3) [Homo sapiens AK1, AK2, AK5, AK6, AK7, AK8; Mus musculus Ak1, Ak2, Ak5, Ak6, Ak7, Ak8; Saccharomyces cerevisiae S288C ADK1, FAP7; Escherichia coli K-12 adk; Arabidopsis thaliana ADK, At5g47840, ADK2, ADK1, At5g35170, At2g39270, AAK6, At3g01820; Bacillus subtilis subsp. subtilis str. 168 adk]; nucleoside-phosphate kinase (EC 2.7.4.4) [Homo sapiens AK1, AK4, AK9; Mus musculus Ak1, Ak4, Ak9]
   note: natural substrates
   ids: KEGG R01547; MetaCyc DEOXYADENYLATE-KINASE-RXN; SABIO-RK 314; BRENDA BR48070
45. 5-carboxyamino-1-(5-phospho-D-ribosyl)imidazole = 5-amino-1-(5-phospho-D-ribosyl)imidazole-4-carboxylate
   enzyme: 5-(carboxyamino)imidazole ribonucleotide mutase (EC 5.4.99.18) [Escherichia coli K-12 purE; Bacillus subtilis subsp. subtilis str. 168 purE]
   note: The EC number 5.4.99.18 has been proposed for this reaction, but has not been approved yet.; natural substrates
   ids: KEGG R07405; MetaCyc RXN0-743; SABIO-RK 9083; BRENDA BR48707
46. theobromine + O2 + NADH + H+ = 7-methylxanthine + NAD+ + H2O + formaldehyde
   enzyme: 7-methylxanthine demethylase (EC 1.14.13.128); methylxanthine N3-demethylase (EC 1.14.13.179)
   note: natural substrates
   ids: KEGG R07961; MetaCyc RXN-11516_WOP; BRENDA BR50580_WOP
47. 7-methylxanthine + O2 + NADPH + H+ = xanthine + NADP+ + H2O + formaldehyde
   enzyme: 7-methylxanthine demethylase (EC 1.14.13.128)
   note: natural substrates
   ids: KEGG R07966; MetaCyc RXN-11518; BRENDA BR49432
48. dGTP + H2O = deoxyguanosine + triphosphate
   enzyme: dGTPase (EC 3.1.5.1) [Escherichia coli K-12 dgt]
   note: natural substrates
   ids: KEGG R01856; MetaCyc DGTPTRIPHYDRO-RXN; SABIO-RK 232; BRENDA BR15965
49. dGTP + H2O = dGMP + diphosphate
   enzyme:  (EC 3.6.1); dUTP diphosphatase (EC 3.6.1.23) [Homo sapiens DUT; Mus musculus Dut; Saccharomyces cerevisiae S288C DUT1; Escherichia coli K-12 dut, nudI; Arabidopsis thaliana DUT; Bacillus subtilis subsp. subtilis str. 168 yncF, yosS]; 8-oxo-dGTP diphosphatase (EC 3.6.1.55) [Escherichia coli K-12 mutT; Arabidopsis thaliana NUDT1; Bacillus subtilis subsp. subtilis str. 168 mutT, ytkD]; 2-hydroxy-dATP diphosphatase (EC 3.6.1.56) [Homo sapiens NUDT1; Mus musculus Nudt1; Saccharomyces cerevisiae S288C PCD1]; (d)CTP diphosphatase (EC 3.6.1.65) [Escherichia coli K-12 nudG]; ATP diphosphatase (EC 3.6.1.8) [Escherichia coli K-12 mazG]; nucleotide diphosphatase (EC 3.6.1.9) [Homo sapiens ASMTL, ENPP1, ENPP3, NUDT15; Mus musculus Enpp1, Enpp3, Nudt15; Saccharomyces cerevisiae S288C NPP1, NPP2, YOR111W; Escherichia coli K-12 yhdE, nudI; Bacillus subtilis subsp. subtilis str. 168 maf];  (EC 3.6.1.M7)
   note: natural substrates
   ids: KEGG R01855; MetaCyc RXN0-385; SABIO-RK 302; BRENDA BS141253

Pathway: purine metabolism (BRENDA pathway; reactions matched in BKMS-react)